PREX2 (Homo sapiens): relations recorded in NCI Pathway Interaction Database
The pairs below are inferred automatically from reactions and complexes. Any citations are for those, not for the pair itself.

PREX2 changes the state of RAC1 [PMID 7479768, 7721814, 7753201, 7980444, 8276860, 8297393 and 160 more].